Organism: Cronobacter sakazakii (strain ATCC BAA-894) (Enterobacter sakazakii)

Member: Acyl carrier protein, gene acpP (ESA_02251), UniProt A7MFR6
  Location: Cytoplasm
  Function: Carrier of the growing fatty acid chain in fatty acid biosynthesis.
  Evidence for the pathway: by sequence model
Member: 3-hydroxydecanoyl-[acyl-carrier-protein] dehydratase, gene fabA (ESA_02394), UniProt A7MEX0, EC 4.2.1.59, 5.3.3.14
  a (3R)-hydroxyacyl-[ACP] = a (2E)-enoyl-[ACP] + H2O [RHEA:13097]
  (3R)-hydroxydecanoyl-[ACP] = (2E)-decenoyl-[ACP] + H2O [RHEA:41860]
  (2E)-decenoyl-[ACP] = (3Z)-decenoyl-[ACP] [RHEA:23568]
  Location: Cytoplasm
  Function: Necessary for the introduction of cis unsaturation into fatty acids. Catalyzes the dehydration of (3R)-3-hydroxydecanoyl-ACP to E-(2)-decenoyl-ACP and then its isomerization to Z-(3)-decenoyl-ACP. Can catalyze the dehydratase reaction for beta-hydroxyacyl-ACPs with saturated chain lengths up to 16:0, being most active on intermediate chain length.
  Evidence for the pathway: by sequence model
Member: Beta-ketoacyl-[acyl-carrier-protein] synthase III, gene fabH (ESA_02254), UniProt A7MFQ4, EC 2.3.1.180
  malonyl-[ACP] + acetyl-CoA + H(+) = 3-oxobutanoyl-[ACP] + CO2 + CoA [RHEA:12080]
  Location: Cytoplasm
  Evidence for the pathway: by sequence model

Pathway: fatty acid biosynthesis (lipid metabolism) in Cronobacter sakazakii (strain ATCC BAA-894) (Enterobacter sakazakii).
